Organism: Homo sapiens

Complexes listed under this subunit:
- [this subunit] x2 [PDB; PDB:1ijq]
- [this subunit], APOH [PDB; PDB:2kri]
- [this subunit], APOB [PDB; PDB:9bd8]
- [this subunit], LRPAP1 [PDB; PDB:2fcw]

Subunit: LDLR